Cyp1a2 (MGI:MGI:88589)
Organism: Mus musculus
Type: Gene Ontology causal activity model

Annotated activities:
- Cyp1a2 acts causally upstream of or within lung development [mutant phenotype: PMID 7761462]
- Cyp1a2 acts causally upstream of or within porphyrin-containing compound metabolic process [mutant phenotype: PMID 11274970]
- Cyp1a2 acts causally upstream of or within cellular response to cadmium ion [direct assay: PMID 16183037]
- Cyp1a2 acts causally upstream of or within xenobiotic metabolic process [mutant phenotype: PMID 8643688]
- Cyp1a2 acts causally upstream of or within dibenzo-p-dioxin metabolic process [mutant phenotype: PMID 9240455]
- Cyp1a2 acts causally upstream of or within post-embryonic development [mutant phenotype: PMID 7761462]
- Cyp1a2 acts causally upstream of or within toxin metabolic process [mutant phenotype: PMID 17166882]
- Cyp1a2 acts causally upstream of or within cellular respiration [mutant phenotype: PMID 7761462]
- Cyp1a2 acts causally upstream of or within regulation of gene expression [mutant phenotype: PMID 12438513]
- Cyp1a2 acts causally upstream of or within hydrogen peroxide biosynthetic process [mutant phenotype: PMID 14980704]
- Cyp1a2 has oxidoreductase activity, acting on paired donors, with incorporation or reduction of molecular oxygen, reduced flavin or flavoprotein as one donor, and incorporation of one atom of oxygen [direct assay: PMID 8274012]